Organism: Homo sapiens
Category: Metabolite Pathway / Disease

Reactions
1. D-Fructose + Adenosine triphosphate => Fructose 6-phosphate + Adenosine diphosphate; catalyst: Hexokinase-1 (HK1); EC 2.7.1.1; in Mitochondrial Outer Membrane
2. L-Glutamine + Fructose 6-phosphate => Glucosamine 6-phosphate + L-Glutamic acid; catalyst: Glutamine--fructose-6-phosphate aminotransferase (GFPT1); EC 2.6.1.16; in Cytoplasm
3. Glucosamine 6-phosphate + Water => Ammonia + Fructose 6-phosphate; catalyst: Glucosamine-6-phosphate isomerase 1 (GNPDA1); EC 3.5.99.6; in Cytoplasm
4. Glucosamine 6-phosphate + Acetyl-CoA => N-Acetyl-D-Glucosamine 6-Phosphate + Coenzyme A; catalyst: Glucosamine 6-phosphate N-acetyltransferase (GNPNAT1); EC 2.3.1.4; in Cytoplasm
5. N-Acetyl-D-Glucosamine 6-Phosphate <=> N-Acetyl-glucosamine 1-phosphate; catalyst: Phosphoacetylglucosamine mutase (PGM3); EC 5.4.2.3; in Cytoplasm
6. Uridine triphosphate + N-Acetyl-glucosamine 1-phosphate => Uridine diphosphate-N-acetylglucosamine + Pyrophosphate; catalyst: UDP-N-acetylhexosamine pyrophosphorylase (UAP1); in Cytoplasm
7. Uridine diphosphate-N-acetylglucosamine + Water => N-Acetylmannosamine + Uridine 5'-diphosphate; catalyst: Bifunctional UDP-N-acetyl glucosamine 2-epimerase / N-acetylmannosamine kinase (GNE); in Cytoplasm
8. N-Acetylmannosamine + Adenosine triphosphate => N-Acetyl-D-mannosamine 6-phosphate + Adenosine diphosphate; catalyst: Bifunctional UDP-N-acetyl glucosamine 2-epimerase / N-acetylmannosamine kinase (GNE); in Cytoplasm
9. N-Acetyl-D-mannosamine 6-phosphate + Water + Phosphoenolpyruvic acid <=> N-Acetylneuraminate 9-phosphate + Phosphate; catalyst: Sialic acid synthase (NANS); in Cytoplasm
10. N-Acetylneuraminate 9-phosphate + Water => N-Acetylneuraminic acid + Phosphate; catalyst: N-acylneuraminate-9-phosphatase (NANP); EC 3.1.3.29; in Cytoplasm
11. Transport: N-Acetylneuraminic acid [Cytosol] => N-Acetylneuraminic acid [Lysosome]; transporter: Sialin (SLC17A5)
12. N-Acetylneuraminic acid + Cytidine triphosphate <=> Pyrophosphate + Cytidine monophosphate N-acetylneuraminic acid; catalyst: N-acylneuraminate cytidylyltransferase (CMAS); EC 2.7.7.43; in Nucleus
13. N-Acetylneuraminic acid => Pyruvic acid + N-Acetylmannosamine; catalyst: N-acetylneuraminate lyase (NPL); EC 4.1.3.3; in Cytoplasm
14. N-Acetylmannosamine + Water + Phosphoenolpyruvic acid => N-Acetylneuraminic acid + Phosphate; catalyst: Sialic acid synthase (NANS); in Cytoplasm
15. N-Acetyl-D-Glucosamine 6-Phosphate + Water => Glucosamine 6-phosphate + Acetic acid; catalyst: Putative N-acetylglucosamine-6-phosphate deacetylase (AMDHD2); EC 3.5.1.25; in Cytoplasm
16. Glucosamine + Adenosine triphosphate => Glucosamine 6-phosphate + Adenosine diphosphate; catalyst: Hexokinase-1 (HK1); EC 2.7.1.1; in Mitochondrial Outer Membrane
17. Chitin => N-Acetyl-D-glucosamine; catalyst: Chitotriosidase-1 (CHIT1); EC 3.2.1.14; in Lysosome
18. Transport: N-Acetyl-D-glucosamine [Cytoplasm] => N-Acetyl-D-glucosamine [Lysosome]
19. N-Acetyl-D-glucosamine <=> N-Acetylmannosamine; catalyst: N-acylglucosamine 2-epimerase (RENBP); EC 5.1.3.8; in Cytoplasm
20. N-Acetyl-D-glucosamine + Adenosine triphosphate <=> N-Acetyl-D-Glucosamine 6-Phosphate + Adenosine diphosphate; catalyst: N-acetyl-D-glucosamine kinase (NAGK); EC 2.7.1.59; in Cytoplasm
21. Chitin => Chitobiose; catalyst: Chitotriosidase-1 (CHIT1); EC 3.2.1.14; in Lysosome
22. Water + Chitobiose => 2 N-Acetyl-D-glucosamine; catalyst: Beta-hexosaminidase subunit alpha (HEXA); EC 3.2.1.52; in Lysosome

Proteins
N-acylneuraminate cytidylyltransferase (CMAS, Q8NFW8); N-acylglucosamine 2-epimerase (RENBP, P51606); Hexokinase-1 (HK1, P19367); Sialic acid synthase (NANS, Q9NR45); Glucosamine-6-phosphate isomerase 1 (GNPDA1, P46926); Bifunctional UDP-N-acetylglucosamine 2-epimerase/N-acetylmannosamine kinase (GNE, Q9Y223); Glutamine--fructose-6-phosphate aminotransferase [isomerizing] 1 (GFPT1, Q06210); Chitotriosidase-1 (CHIT1, Q13231); N-acetyl-D-glucosamine kinase (NAGK, Q9UJ70); Phosphoacetylglucosamine mutase (PGM3, O95394); UDP-N-acetylhexosamine pyrophosphorylase (UAP1, Q16222); Sialin (SLC17A5, Q9NRA2); Beta-hexosaminidase subunit alpha (HEXA, P06865); N-acetylneuraminate lyase (NPL, Q9BXD5); N-acylneuraminate-9-phosphatase (NANP, Q8TBE9); Putative N-acetylglucosamine-6-phosphate deacetylase (AMDHD2, Q9Y303); Glucosamine 6-phosphate N-acetyltransferase (GNPNAT1, Q96EK6)

Metabolites
Acetic acid; Acetyl-CoA; Adenosine diphosphate; Adenosine triphosphate; Ammonia; Chitin; Chitobiose; Coenzyme A; Cytidine monophosphate N-acetylneuraminic acid; Cytidine triphosphate; D-Fructose; Fructose 6-phosphate; Glucosamine; Glucosamine 6-phosphate; L-Glutamic acid; L-Glutamine; N-Acetyl-D-Glucosamine 6-Phosphate; N-Acetyl-D-glucosamine; N-Acetyl-D-mannosamine 6-phosphate; N-Acetyl-glucosamine 1-phosphate; N-Acetylmannosamine; N-Acetylneuraminate 9-phosphate; N-Acetylneuraminic acid; Phosphate; Phosphoenolpyruvic acid; Pyrophosphate; Pyruvic acid; Uridine 5'-diphosphate; Uridine diphosphate-N-acetylglucosamine; Uridine triphosphate; Water

Summary
Salla disease, also called sialic acid storage disease, is a rare inborn error of metabolism (IEM) and autosomal recessive disorder of lysosomal storage caused by a defective SLC17A5 gene. SLC17A5 codes for the lysosomal transporter sialin which exports sialic acid from the lysosome into the cytoplasm. This disorder is characterized by a large accumulation of sialic acid in the urine. Symptoms of the disorder include seizures, intellectual disability, developmental delay, nystagmus, hypotonia, ataxia, spasticity, and athetosis. There are three forms of Salla disease: infantile free sialic acid storage disease (ISSD), Salla disease, and intermediate severe Salla disease. Since there is currently no cure for Salla disease, treatment involves managing the disorder's symptoms. Salla disease has been reported in approximately 150 people (mostly from Finland and Sweden) and ISSD has been reported in a few dozen infants.

References
PMID 7573152, PMID 2334213, PMID 10069709, PMID 2010546, PMID 1817039, PMID 16748597, PMID 7592832, PMID 14702039

Pathway: Salla Disease/Infantile Sialic Acid Storage Disease (SMP0000240, PW000124)